Bcl2l1: innate immunity interactions
Curated in InnateDB. Organism: Mus musculus.

Bcl2l1 physically associates with Tpt1 (physical association; Bcl2l1 DNA). anti bait coimmunoprecipitation, T cell, spleen, PMID 15870695
Gabpa physically associates with Bcl2l1 promoter (physical association; Bcl2l1 DNA). chromatin immunoprecipitation assay, hepatoma cell line, PMID 23275004